Regulated entity: CAPZA1
Type: protein
Organism: Homo sapiens
Identifier: P52907
Protein name: F-actin-capping protein subunit alpha-1

Curated causal relations that act on it:
1. RCSD1 (CapZ-interacting protein) up-regulates CAPZA1 by binding.
  Evidence (PMID 15850461; in vitro): An important clue to the function of CapZIP and its phosphorylation came from the finding that it binds to the actin-capping protein CapZ (Figure 7A), and that cellular stresses trigger the dissociation of these two proteins (Figure 7B). Such an effect is presumably lost when CapZIP is phosphorylated and dissociates from CapZ.
2. CSNK2A1 (Casein kinase II subunit alpha) up-regulates CAPZA1 by phosphorylation at Ser9 (ADFDDRVsDEEKVRI).
  Evidence (PMID 15831458; Homo sapiens): We demonstrate that ser9 of cpalpha is phosphorylated by protein kinase ck2 in vitro, that cpalpha is phosphorylated in vivo. Finally, we demonstrate that ckip-1 and ck2 inhibit the activity of actin capping protein at the barbed ends of actin filaments.
3. 1D-myo-inositol 1,4,5-trisphosphate (small molecule) down-regulates the activity of CAPZA1 by chemical inhibition.
  Evidence (PMID 12788695; Homo sapiens, blood platelet): We further measured the ability of ppIs phosphorylated in positions D-3 and D-4 to release the F-actin capping proteins CapZ and gelsolin from OG-permeabilized platelets (Fig. 7A). Ten percent of platelet CapZ and gelsolin is found in the OG-insoluble fraction (4). PI3,4,5P3 and PI3,4P2 release both CapZ and gelsolin from these preparations.
4. phosphatidylinositol bisphosphate (small molecule) down-regulates the activity of CAPZA1 by chemical inhibition.
  Evidence (PMID 12788695; Homo sapiens, blood platelet): We further measured the ability of ppIs phosphorylated in positions D-3 and D-4 to release the F-actin capping proteins CapZ and gelsolin from OG-permeabilized platelets (Fig. 7A). Ten percent of platelet CapZ and gelsolin is found in the OG-insoluble fraction (4). PI3,4,5P3 and PI3,4P2 release both CapZ and gelsolin from these preparations.